Pathway figure: Monolignol and ethylene biosynthesis pathways
Paper: Does long-term cadmium exposure influence the composition of pectic polysaccharides in the cell wall of Medicago sativa stems?. Annelie Gutsch, et al. BMC Plant Biol. 2019;19:271. PMC6588869, F1
Candidate Homo sapiens genes, from OCR of the figure and alias matching: CAD, JCAD, COMT

Caption: Monolignol and ethylene biosynthesis pathways. Molecules and enzymes of the pathways are indicated. Met methionine; SAM S-adenosylmethionine; ACC 1-aminocyclopropane-1-carboxylic acid; ACS ACC-synthase, ACO ACC-oxidase; Phe phenylalanine, PAL phenylalanine ammonia lyase; C4H cinnamate-4-hydroxylase; C3H coumarate 3-hydroxylase; HCT hydroxycinnamoyl transferase; 4CL 4-coumarate ligase; CAD cinnamyl alcohol dehydrogenase; CSE caffeoyl shikimate esterase; CCoAOMT caffeoyl-CoA 3-O-methyltransferase; CCR cinnamoyl CoA reductase; COMT caffeate O-methyltransferase; F5H ferulate 5-hydroxylase. Ethylene influences the activity of PAL (indicated as a lightning bold) and thereby affects monolignol biosynthesis. The enzyme CSE together with 4CL bypasses the second HCT reaction and appears to be important in the lignin biosynthetic pathway of M. truncatula []
